Reaction class: C1b-C1x:O2b+*-*+C1y:C2c-C1z; C2b-C1y:*-C1x:C1b+C2c-C1x+C1z; C2c-C1z:*-C1z:C1a+C1a+C2b-C1a+C1a+C1y; C2c-C1z:*-C1z:C1a+C1b+C2c-C1a+C1x+C1z; C2c-C1z:*-O1a:C1a+C1b+C2c-C1a+C1x+C1z
KEGG reaction class RC02765 (atom-type changes at the reaction centre, the different atoms and the matched atoms)

[Substrate-product pairs]
  (E)-2-Methylgeranyl diphosphate / 2-Methylisoborneol

[Reactions]
  (E)-2-Methylgeranyl diphosphate + H2O <=> 2-Methylisoborneol + Diphosphate (R09973)
